Drug group: Metyrapone
KEGG drug group DG01166

[Members]
- D00410  Metyrapone (JP19/USP/INN)  <JP/US>
- D05019  Metyrapone tartrate (USAN)

[Comment]
- ATC code: V04CD01
